Automatic matches of the figure's words to Homo sapiens gene names (unchecked): FAF1, FADD, DAO, MAP3K7, MAP2K4, JUN, CASP6, ARHGDIB, AR, DFFA, RB1, LMNB1

Caption: Pathway-analyses based on decreased (green) and increased (red) genes detected in fibrosarcoma cells after 24 h treatment with doxorubicin. Results shown for FAS-signalling. Signaling pathway maps were identified using the software package Pathway Assist. A minimum of 3 interacting genes is the required criteria for creation of a map (Software: Pathway Assist™ Stratagene).
Paper: Response rate of fibrosarcoma cells to cytotoxic drugs on the expression level correlates to the therapeutic response rate of fibrosarcomas and is mediated by regulation of apoptotic pathways. Marcus Lehnhardt, et al. BMC Cancer. 2005;5:74-74. PMC1183194, F6
Pathway figure: Pathway-analyses based on decreased (green) and increased (red) genes detected in fibrosarcoma cells after 24 h treatment with doxorubicin
